Complex: High-throughput cluster 117
Organism: Saccharomyces cerevisiae S288C
Source: YHTP2008, clusters from affinity purification and mass spectrometry

Subunits:
1. HIR1
2. HIR2
3. HIR3
4. HPC2

Related known complex: HIR Complex